ATP5MC1P4 (Homo sapiens): relations recorded in Comparative Toxicogenomics Database

ATP5MC1P4 is affected by aristolochic acid A [PMID 33212167].